# Slitrk2
Organism: Mus musculus
Protein name: SLIT and NTRK-like protein 2

Ligands in cell-cell communication lists:
Ptprd (Receptor-type tyrosine-protein phosphatase delta): listed by ConnectomeDB2025; PMID 23345436, 25989451
Ptprs (Receptor-type tyrosine-protein phosphatase S): listed by ConnectomeDB2025; most lists have ligand and receptor the other way round; inferred from the human pair; PMID 23345436